Pathway: S-adenosyl-L-methionine biosynthesis
Organism: Desulforamulus reducens (strain ATCC BAA-1160 / DSM 100696 / MI-1) (Desulfotomaculum reducens)

Class: Amino-acid biosynthesis

Sub-pathway: S-adenosyl-L-methionine from L-methionine
Step 1 of 1: S-adenosylmethionine synthase, gene metK (Dred_3096), UniProt A4J945, EC 2.5.1.6
  L-methionine + ATP + H2O = S-adenosyl-L-methionine + phosphate + diphosphate [RHEA:21080]
  Cofactors: Mg(2+), K(+)
  Location: Cytoplasm
  Function: Catalyzes the formation of S-adenosylmethionine (AdoMet) from methionine and ATP. The overall synthetic reaction is composed of two sequential steps, AdoMet formation and the subsequent tripolyphosphate hydrolysis which occurs prior to release of AdoMet from the enzyme.
  Evidence for the pathway: by sequence model
